MNXR132089: 13505

Reaction: PMF [side 1] + paraquat dichloride [side 2] = PMF [side 2] + paraquat dichloride [side 1]
Mass and charge balanced. Transport between compartments.

The same reaction in each source database:
- SABIO-RK 13505#2 (13505): H+ [inside] + Methyl viologen [outside] <=> H+ [outside] + Methyl viologen [inside]
